SNX10
Organism: Homo sapiens
Identifier: Q9Y5X0
Protein name: Sorting nexin-10

Regulation collected from pathway and interaction resources:
- FOXP3 (Forkhead box protein P3) regulates transcription of SNX10 [HTRIdb; PMID 20554955]
- Binding partners, no direction known: ARL6IP1 [HuRI, IntAct; PMID 25416956, 32296183]

Intercellular roles and location: intracellular